MNXR106239: Transport of Prostaglandin A2, Intracellular

Reaction: prostaglandin A2 [side 1] = prostaglandin A2 [side 2]
Mass and charge balanced. Transport between compartments.
Compounds:
- prostaglandin A2 (MNXM7702; chebi:133370), C20H29O4, charge -1, SMILES CCCCC[C@H](O)/C=C/[C@H]1C=CC(=O)[C@@H]1C/C=C\CCCC(=O)[O-]

The same reaction in each source database:
- BiGG C05953tm (Transport of Prostaglandin A2, Intracellular): Prostaglandin A2 [cytosol] = Prostaglandin A2 [mitochondrion]
- BiGG EX_HC02203_e (Prostaglandin-a2 exchange): Prostaglandin A2 [model boundary] = Prostaglandin A2 [extracellular]
- BiGG r2355 (Organic anion transporter 5 Utilized transport): Prostaglandin A2 [cytosol] = Prostaglandin A2 [extracellular]
